4-amino-4-deoxy-beta-L-arabinose-lipid A biosynthesis in Escherichia coli O1:K1 / APEC

Class: Lipopolysaccharide metabolism

Member: Undecaprenyl phosphate-alpha-4-amino-4-deoxy-L-arabinose arabinosyl transferase, gene arnT (Ecok1_21550), UniProt A1ADA9, EC 2.4.2.43
  4-amino-4-deoxy-alpha-L-arabinopyranosyl di-trans,octa-cis-undecaprenyl phosphate + lipid IVA = lipid IIA + di-trans,octa-cis-undecaprenyl phosphate.
  Location: Cell inner membrane; Multi-pass membrane protein
  Evidence for the pathway: by sequence model
